CellML model, repository biosimulations/biosimulations-physiome: Signal processing in the TGF-beta superfamily ligand-receptor network

Publication: PMID 16446785

This CellML model has been checked in both PCEnv and COR and the model runs in both to recreate figure 5A in the paper. This particular version of the model describes a two-compartment model of receptor trafficking for one ligand. The equations have been written to look like those in figure 4 of the paper. Initial conditions were not provided in the paper so were taken from the SBML model in the BioModels database (BIOMD0000000101). Also note that the model only runs correctly if time in minutes is defined as 3600s, and the ligand concentration is increased from 3E-5 to 0.01 at time t=2500 to ensure that the system reaches steady state. Hence, the time t=0 of the paper corresponds to t=2500 in the model (alo in accordance with the SBML model).
ABSTRACT: The TGF-beta pathway plays a central role in tissue homeostasis and morphogenesis. It transduces a variety of extracellular signals into intracellular transcriptional responses that control a plethora of cellular processes, including cell growth, apoptosis, and differentiation. We use computational modeling to show that coupling of signaling with receptor trafficking results in a highly versatile signal-processing unit, able to sense by itself absolute levels of ligand, temporal changes in ligand dimensionless, and ratios of multiple ligands. This coupling controls whether the response of the receptor module is transient or permanent and whether or not different signaling channels behave independently of each other. Our computational approach unifies seemingly disparate experimental observations and suggests specific changes in receptor trafficking patterns that can lead to phenotypes that favor tumor progression.
The original paper reference is cited below:
Signal processing in the TGF-beta superfamily ligand-receptor network, Jose M. G. Vilar, Ronald Jansen and Chris Sander, 2006, PLoS Computational Biology, volume 2, 36-45. PubMed ID: 16446785

Component l
  l = {0.01 if time >= 2500; otherwise 3e-05}
Component l_RI_RII
  values: l_RI_RII = 0
  d(l_RI_RII)/dtime = ka * l * RI * RII - (kcd + klid + ki) * l_RI_RII
Component RI
  values: RI = 20
  d(RI)/dtime = p_RI + kr * RI_endo + alpha * kr * l_RI_RII_endo - (ka * l * RI * RII + (kcd + ki) * RI)
Component RII
  values: RII = 20
  d(RII)/dtime = p_RII + kr * RII_endo + alpha * kr * l_RI_RII_endo - (ka * l * RI * RII + (kcd + ki) * RII)
Component l_RI_RII_endo
  values: l_RI_RII_endo = 40
  d(l_RI_RII_endo)/dtime = ki * l_RI_RII - kr * l_RI_RII_endo
Component RI_endo
  values: RI_endo = 0
  d(RI_endo)/dtime = ki * RI - kr * RI_endo
Component RII_endo
  values: RII_endo = 0
  d(RII_endo)/dtime = ki * RII - kr * RII_endo
Component model_parameters
  values: kr = 0.0333333 per minute, kcd = 0.0277778 per minute, klid = 0.25 per minute, ka = 1 per minute, ki = 0.333333 per minute, p_RI = 8 per minute, p_RII = 4 per minute, alpha = 1